MNXR164318: L-threonine--[L-threonyl-carrier protein] ligase

Reaction: a [PmsG non-ribosomal peptide synthase] + L-threonine + ATP = diphosphate + AMP + O-[S-(L-threonyl)pantetheine-4'-phosphoryl]-L-serine residue
Mass and charge balanced.
Compounds:
- a [PmsG non-ribosomal peptide synthase] (MNXM1089808; metacycM:PmsG), C14H25N3O8PS*2, charge -1, SMILES [*]N[C@@H](COP(=O)([O-])OCC(C)(C)[C@@H](O)C(=O)NCCC(=O)NCCS)C([*])=O
- L-threonine (MNXM142; chebi:57926), C4H9NO3, charge 0, SMILES C[C@@H](O)[C@H]([NH3+])C(=O)[O-]
- ATP (MNXM3; chebi:30616), C10H12N5O13P3, charge -4, SMILES NC1=NC=NC2=C1N=CN2[C@@H]1O[C@H](COP(=O)([O-])OP(=O)([O-])OP(=O)([O-])[O-])[C@@H](O)[C@H]1O
- diphosphate (MNXM11; chebi:33019), HO7P2, charge -3, SMILES [H]OP(=O)([O-])OP(=O)([O-])[O-]
- AMP (MNXM728294; chebi:456215), C10H12N5O7P, charge -2, SMILES NC1=NC=NC2=C1N=CN2[C@@H]1O[C@H](COP(=O)([O-])[O-])[C@@H](O)[C@H]1O
- O-[S-(L-threonyl)pantetheine-4'-phosphoryl]-L-serine residue (MNXM743452; chebi:144927), C18H33N4O10PS*2, charge 0, SMILES [*]N[C@@H](COP(=O)([O-])OCC(C)(C)[C@@H](O)C(=O)NCCC(=O)NCCSC(=O)[C@@H]([NH3+])[C@@H](C)O)C([*])=O
EC numbers: 6.2.1.70 (L-threonine--[L-threonyl-carrier protein] ligase)

The same reaction in each source database:
- MetaCyc RXN-19441: L-threonine + a [PmsG non-ribosomal peptide synthase] + ATP => an L-threonyl-[PmsG non-ribosomal peptide synthase] + AMP + diphosphate
